MNXR186585: reaction in the MetaNetX namespace

Reaction: 8-oxoguanine + DNA-containing-a-Apyrimidinic-Sites = a 7,8-dihydro-8-oxoguanine in DNA + H2O
Not balanced or not checked.

The same reaction in each source database:
- ModelSEED rxn45927: H2O + DNA-With-GO = 8-Oxoguanine + DNA-containing-a-Apyrimidinic-Sites
